CHRNA3: pathway-derived functional interactions
Reactome functional interaction network. Organism: Homo sapiens.

CHRNA3 is functionally linked, without direction, to [same complex] CHRNA5, CHRNA7, CHRNB2, CHRNB4, CHRND, CHRNE, CHRNG.